RV 538
Homo sapiens, Comparative Toxicogenomics Database, MeSH C033110

RV 538 results in increased expression of protein:
- BAX, CDKN1A (PMID 25195822)

RV 538 results in increased expression of protein modified form:
- CASP7 (PMID 25195822)

RV 538 results in increased phosphorylation of protein:
- TP53 (PMID 25195822)

RV 538 results in decreased expression of mRNA:
- UGCG (PMID 20137123)

RV 538 results in decreased expression of protein:
- UGCG (PMID 20137123)

Interactions in context:
- RV 538 inhibits the reaction [Doxorubicin results in increased expression of CDKN1A protein] (PMID 15781256)
- RV 538 affects the splicing of and results in increased expression of TP53 mRNA (PMID 25195822)

Effects on cell and tissue processes:
- RV 538 inhibits the reaction [[PDGFB protein binds to PDGFB protein] which results in increased cell population proliferation], in Aorta, Muscle, Smooth, Vascular, Cells, Cultured (PMID 18853254)
- RV 538 results in decreased cell population proliferation, in Aorta, Muscle, Smooth, Vascular, Cells, Cultured (PMID 18853254)
- RV 538 results in increased positive regulation of apoptotic process, in Ovary, Cell Line, Tumor (PMID 25195822)
